Pathway figure: When the stiffness of the ECM increases, integrins on the cell membrane are activated and recruit FAK, Vinculin, and Talin to form a complex
Paper: Tumor microenvironment and mechanotransduction pathways: Novel targets and new directions for cancer therapy. Xinjie Zhang, et al. Mechanobiol Med. 2026 Jun;4(2). PMC13122221, F4

Caption: When the stiffness of the ECM increases, integrins on the cell membrane are activated and recruit FAK, Vinculin, and Talin to form a complex. This complex further regulates the assembly of actin filaments. Subsequent changes in the actin cytoskeleton affect Lamin A/C within the nucleus, which in turn inhibits the Hippo signaling pathway. Under this condition, YAP/TAZ is not phosphorylated; instead, it translocates into the nucleus, binds to the transcription factor TEAD to form a complex, regulates the expression of related genes, and ultimately promotes cell migration. Created with BioGDP.com.35
